Causal activity model. Organism: Drosophila melanogaster.

1. protein xylosyltransferase activity, enabled by Oxt [direct assay: PMID 11929872]
   input: UDP-alpha-D-xylose(2-); Protein serine
   occurs in: Golgi membrane [GO_REF:0000024]
   part of: heparan sulfate proteoglycan biosynthetic process [PMID 11929872]
   provides input for step 2 (beta4GalT7 xylosylprotein 4-beta-galactosyltransferase activity)
2. xylosylprotein 4-beta-galactosyltransferase activity, enabled by beta4GalT7 [direct assay: PMID 12215432]
   input: UDP-alpha-D-galactose(2-)
   occurs in: Golgi membrane [PMID 12244071]
   part of: heparan sulfate proteoglycan biosynthetic process [PMID 12215432]
   provides input for step 3 (beta3GalTII galactosylxylosylprotein 3-beta-galactosyltransferase activity)
3. galactosylxylosylprotein 3-beta-galactosyltransferase activity, enabled by beta3GalTII [direct assay: PMID 18165227]
   input: UDP-alpha-D-galactose(2-)
   occurs in: Golgi membrane [GO_REF:0000024]
   part of: heparan sulfate proteoglycan biosynthetic process [PMID 18165227]
   provides input for step 4 (GlcAT-I galactosylgalactosylxylosylprotein 3-beta-glucuronosyltransferase activity)
4. galactosylgalactosylxylosylprotein 3-beta-glucuronosyltransferase activity, enabled by GlcAT-I [direct assay: PMID 12511570]
   input: UDP-alpha-D-glucuronate(3-)
   occurs in: Golgi membrane [GO_REF:0000024]
   part of: heparan sulfate proteoglycan biosynthetic process [GO_REF:0000024]
   provides input for step 5 (botv glucuronyl-galactosyl-proteoglycan 4-alpha-N-acetylglucosaminyltransferase activity) [direct assay: FB:FBrf0159030, PMID 12511570]
5. glucuronyl-galactosyl-proteoglycan 4-alpha-N-acetylglucosaminyltransferase activity, enabled by botv [direct assay: PMID 16303756]
   input: UDP-N-acetyl-alpha-D-glucosamine(2-) [FB:FBrf0190890, PMID 16303756]
   occurs in: Golgi apparatus [PMID 14998928]
   part of: heparan sulfate proteoglycan biosynthetic process [PMID 11832488]
   provides input for step 7 (EXT1-EXT2 complex N-acetylglucosaminyl-proteoglycan 4-beta-glucuronosyltransferase activity) [direct assay: FB:FBrf0190890, PMID 16303756]
6. glucuronosyl-N-acetylglucosaminyl-proteoglycan 4-alpha-N-acetylglucosaminyltransferase activity, enabled by EXT1-EXT2 complex (made of sotv, ttv) [direct assay: PMID 16303756]
   UDP-N-acetyl-alpha-D-glucosamine(2-) => heparan
   occurs in: Golgi apparatus [PMID 10549295]
   part of: heparan sulfate proteoglycan biosynthetic process [PMID 16303756]
   provides input for step 7 (EXT1-EXT2 complex N-acetylglucosaminyl-proteoglycan 4-beta-glucuronosyltransferase activity)
7. N-acetylglucosaminyl-proteoglycan 4-beta-glucuronosyltransferase activity, enabled by EXT1-EXT2 complex (made of sotv, ttv) [direct assay: PMID 16303756]
   input: UDP-alpha-D-glucuronate(3-)
   occurs in: Golgi apparatus [PMID 10549295]
   part of: heparan sulfate proteoglycan biosynthetic process [PMID 16303756]
   provides input for step 6 (EXT1-EXT2 complex glucuronosyl-N-acetylglucosaminyl-proteoglycan 4-alpha-N-acetylglucosaminyltransferase activity)
8. heparan sulfate N-sulfotransferase activity, enabled by sfl [mutant phenotype: PMID 10806213]
   input: heparan [FB:FBrf0128668, PMID 10806213]
   occurs in: Golgi cis cisterna [PMID 22251795]
   part of: heparan sulfate proteoglycan biosynthetic process [PMID 10806213]
   provides input for step 9 (Hsepi heparosan-N-sulfate-glucuronate 5-epimerase activity) [mutant phenotype: FB:FBrf0128668, PMID 10806213]
9. heparosan-N-sulfate-glucuronate 5-epimerase activity, enabled by Hsepi [sequence similarity: GO_REF:0000024]
   occurs in: Golgi apparatus [GO_REF:0000024]
   part of: heparan sulfate proteoglycan biosynthetic process [PMID 21147759]
   provides input for step 10 (Hs2st heparan sulfate 2-sulfotransferase activity) [sequence similarity: FB:FBrf0255270, GO_REF:0000024]
10. heparan sulfate 2-sulfotransferase activity, enabled by Hs2st [direct assay: PMID 16966419]
   occurs in: Golgi apparatus [GO_REF:0000024]
   part of: heparan sulfate proteoglycan biosynthetic process [PMID 16966419]
   provides input for step 12 (Hs6st heparan sulfate 6-sulfotransferase activity) [direct assay: FB:FBrf0193661, PMID 16966419]; step 11 (Hs3st-B [heparan sulfate]-glucosamine 3-sulfotransferase activity) [direct assay: FB:FBrf0193661, PMID 16966419]
11. [heparan sulfate]-glucosamine 3-sulfotransferase activity, enabled by Hs3st-B [direct assay: PMID 15452147]
   occurs in: Golgi apparatus [GO_REF:0000111]
   output: heparan sulfate proteoglycan [FB:FBrf0180374, PMID 15452147]; heparan sulfate [FB:FBrf0180374, PMID 15452147]
   part of: heparan sulfate proteoglycan biosynthetic process [PMID 15452147]
12. heparan sulfate 6-sulfotransferase activity, enabled by Hs6st [mutant phenotype: FB:FBrf0193661, PMID 16966419]
   occurs in: Golgi apparatus [FB:FBrf0255270, GO_REF:0000024]
   output: heparan sulfate proteoglycan [FB:FBrf0193661, PMID 16966419]; heparan sulfate [FB:FBrf0193661, PMID 16966419]
   part of: heparan sulfate proteoglycan biosynthetic process [FB:FBrf0193661, PMID 16966419]

Gene products: GlcAT-I, Hs2st, Hs3st-B, Hs6st, Hsepi, Oxt, beta3GalTII, beta4GalT7, botv, sfl, sotv, ttv

Model: Heparan sulfate proteoglycan biosynthetic process (Dmel)